Caption: Proposed branched-chain amino acid (BCAA) metabolic pathway, organization of BCAA synthetic gene cluster in Xcc, reaction catalyzed by IlvC and alignment of Xcc and Pseudomonas aeruginosa IlvC. (A) Proposed BCAA metabolic pathway in bacteria. IlvGM, acetohydroxy acid synthase; IlvC, keto-acid reductoisomerase; IlvD, dihydroxy-acid dehydratase; IlvE, transaminase; Bkd, branched-chain keto acid dehydrogenase; LeuA, 2-isopropylmalate synthase; LeuCD, isopropylmalate isomerase; LeuB, 3-isopropyl malate dehydrogenase; FabH, 3-ketoacyl-acyl carrier protein synthase III. (B) Organization of genes required for BCAA synthesis in Xcc. (C) Biochemical reaction catalyzed by IlvC.
Paper: Biological Functions of ilvC in Branched-Chain Fatty Acid Synthesis and Diffusible Signal Factor Family Production in Xanthomonas campestris. Kai-Huai Li, et al. Front Microbiol. 2017;8:2486. PMC5733099, F1
Pathway figure: Proposed branched-chain amino acid (BCAA) metabolic pathway, organization of BCAA synthetic gene cluster in Xcc, reaction catalyzed by IlvC and alignment of Xcc and Pseudomonas aeruginosa IlvC
